MerR regulon
Sinorhizobium meliloti 1021, RegPrecise 3

Biological process: Mercury resistance
Effector: Mercury ion, (Hg2+)
Regulator family: MerR
Regulator locus tag: SMa0281
Regulog: MerR - Rhizobiales
Regulator type: Transcription factor
Regulation mode: activator
Size: 1 genes in 1 operons
Method: comparative genomics reconstruction; positions are relative to the first gene's start codon

Regulated operons:
- grxC. Site: ACTCTGTACCATGCTACGGAAC at -66 (score 5.7). Genes: grxC (SMa0280): Glutaredoxin.
